MNXR129546: orotate phosphoribosyltransferase

Reaction: 5-phospho-alpha-D-ribose 1-diphosphate + Orotate 6'-methylester = diphosphate + Orotidine 6'-methylester 5'-phosphate
Not balanced or not checked.
Compounds:
- 5-phospho-alpha-D-ribose 1-diphosphate (MNXM1104453; chebi:58017), C5H8O14P3, charge -5, SMILES O=P([O-])([O-])OC[C@H]1O[C@H](OP(=O)([O-])OP(=O)([O-])[O-])[C@H](O)[C@@H]1O
- Orotate 6'-methylester (MNXM165049; sabiorkM:25073)
- diphosphate (MNXM11; chebi:33019), HO7P2, charge -3, SMILES [H]OP(=O)([O-])OP(=O)([O-])[O-]
- Orotidine 6'-methylester 5'-phosphate (MNXM168743; sabiorkM:25091)
EC numbers: 2.4.2.10 (orotate phosphoribosyltransferase)

The same reaction in each source database:
- SABIO-RK 10238: 5-Phospho-alpha-D-ribose 1-diphosphate + Orotate 6'-methylester = Diphosphate + Orotidine 6'-methylester 5'-phosphate
